Pathway figure: Mitochondrial pathway of apoptosis
Paper: Directly targeting the mitochondrial pathway of apoptosis for cancer therapy with BH3 mimetics: recent successes, current challenges and future promise. Kristopher A. Sarosiek, et al. FEBS J. ;283(19):3523-3533. PMC5031512, Figure 1
Possible Homo sapiens genes, matched automatically to the figure's text: CASP14, CASP2, CASP3, BAX, CASP12, BCL2L1, BAK1, BBC3, CASP1, CASP6, CASP9, CASP4, BCL2, BCL2L11, CASP7, CASP5, MCL1, CASP10, BID, CASP8

Caption: The mitochondrial pathway of apoptosis. Upstream death stimuli originating from damage or stress leads to the upregulation or activation of BH3-only activator proteins. These proteins translocate to the mitochondria where they can either be bound and sequestered by anti-apoptotic proteins or activate BAX/BAK. Once activated, BAX/BAK oligomerize and form pores in the outer mitochondrial membrane, leading to the release of cytochrome c and other pro-apoptotic factors which activate caspases for the dismantling of the cell.
